A KEGG ortholog group

Reactions catalysed:
* GTP + 4 H2O <=> Formate + 2,5-Diamino-6-(5-phospho-D-ribosylamino)pyrimidin-4(3H)-one + 2 Orthophosphate (R00425)

Pathways:
* Riboflavin metabolism (map00740)
* Folate biosynthesis (map00790)
* Metabolic pathways (map01100)
* Biosynthesis of secondary metabolites (map01110)
* Biosynthesis of cofactors (map01240)
* Quorum sensing (map02024)

Modules:
* Riboflavin biosynthesis, plants and bacteria, GTP => riboflavin/FMN/FAD (M00125)
* Riboflavin biosynthesis, fungi, GTP => riboflavin/FMN/FAD (M00911)

Functional classification:
* Enzymes > 3. Hydrolases > 3.5  Acting on carbon-nitrogen bonds, other than peptide bonds > 3.5.4  In cyclic amidines > 3.5.4.25  this ortholog

This ortholog is GTP cyclohydrolase II.
KEGG ortholog K01497
Symbol: ribA, RIB1
EC: 3.5.4.25

Genes in model organisms:
* Saccharomyces cerevisiae (budding yeast): RIB1
* Escherichia coli K-12 MG1655: ribA
* Schizosaccharomyces pombe (fission yeast): rib1
* Pseudomonas aeruginosa PAO1: ribA

Cross-references:
* COG: COG0807
* GO: 0003935

References:
* Bereswill S et al. Hemolytic properties and riboflavin synthesis of Helicobacter pylori: cloning and functional characterization of the ribA gene encoding GTP-cyclohydrolase II that  confers hemolytic activity to Escherichia coli. Med Microbiol Immunol 186:177-87 (1998) PMID:9574900
* Marx H et al. Overexpression of the riboflavin biosynthetic pathway in Pichia pastoris. Microb Cell Fact 7:23 (2008) doi:10.1186/1475-2859-7-23
